Relations of Homo sapiens BOLA2B in Comparative Toxicogenomics Database, through Pathway Commons
Pathway Commons computed the links between genes from records about chemicals. Many just mean that two genes share a chemical or a treatment in the cited papers.

BOLA2B has its state changed by OGA.
BOLA2B is affected by aflatoxin B1 [PMID 27153756]; bis(2-ethylhexyl) phthalate [PMID 28412506]; butanal [PMID 26079696]; doxorubicin [PMID 29803840]; enzyme inhibitor [PMID 23301498]; ribonucleotide; sodium arsenite [PMID 33939924]; valproic acid [PMID 29154799].
BOLA2B is in a complex with CAPRIN1.